MNXR194547: reaction in the MetaNetX namespace

Reaction: kynurenate (MNXM1113) + L-2-aminohexanoate (MNXM3290) + H2O (WATER) = 2-oxohexanoate (MNXM3161) + L-kynurenine (MNXM733142)
Mass and charge balanced.
Compounds:
- kynurenate (MNXM1113; chebi:58454), C10H6NO3, charge -1, SMILES O=C([O-])C1=NC2=C(C=CC=C2)C(O)=C1
- L-2-aminohexanoate (MNXM3290; chebi:58455), C6H13NO2, charge 0, SMILES CCCC[C@H]([NH3+])C(=O)[O-]
- H2O (WATER; mnx:WATER), H2O, charge 0, SMILES [H]O[H]
- 2-oxohexanoate (MNXM3161; chebi:35177), C6H9O3, charge -1, SMILES CCCCC(=O)C(=O)[O-]
- L-kynurenine (MNXM733142; chebi:57959), C10H12N2O3, charge 0, SMILES NC1=CC=CC=C1C(=O)C[C@H]([NH3+])C(=O)[O-]

The same reaction in each source database:
- Rhea 66060: 2-oxohexanoate + L-kynurenine = L-2-aminohexanoate + kynurenate + H2O
